Compound: 3-Oxododecanoic acid
KEGG compound C02367
Also called: 3-Oxododecanoate

## Properties
Formula: C12H22O3
Exact mass: 214.1569
Mol weight: 214.30

## Reactions
3-Oxododecanoic acid <=> 2-Undecanone + CO2 (R03747, EC 4.1.1.56)

## Classification
Lipids > FA  Fatty acyls > FA01 Fatty Acids and Conjugates > FA0106 Oxo fatty acids

## Cross-references
PubChem: 5411
LIPIDMAPS: LMFA01060091
PDB-CCD: 3LA[PDBj]
NIKKAJI: J206.129E
